The DUF481 Putative Beta Barrel Porin (DUF481) Family (TC 1.B.75)

Transporter Classification Database family. Class 1: Channels/Pores; subclass 1.B: β-Barrel Porins. 11 transport systems.

1.B.75.1.1  DUF481 outer membrane protein of 241 aas, an N-terminal signal sequence and 10 putative β-TMSs.
  Example: DUF481 OMP of Salmonella enterica [Proteobacteria]
  Protein: I0A8J9 - DUF481 OM protein - Salmonella enterica subsp. enterica serovar Heidelberg str. B182

1.B.75.1.2  DUF481 outer membrane protein of 358 aas, an N-terminal signal sequence and 12 putative β-TMSs.
  Example: DUF481 OMP of Rhodopirellula sallentina [Planctomycetes]
  Protein: M5TX99 - Secreted protein containing DUF481 - Rhodopirellula sallentina SM41 - 1 TMS

1.B.75.1.3  YdiY OMP of 252 aas. Acid induces its synthesis (Stancik et al. 2002).
  Example: YdiY of E. coli K12 [Proteobacteria]
  Substrates: molecule
  Protein: ydiY (P76206) - Uncharacterized protein YdiY - Escherichia coli (strain K12) - 1 TMS

1.B.75.1.4  DUF481 outer membrane protein of 234 aas, an N-terminal signal sequence and 12 putative β-TMSs.
  Example: OMP of Arcobacter butzleri [Proteobacteria]
  Protein: S5PBC0 - Conserved hypothetical membrane protein (DUF481 domain) - Arcobacter butzleri 7h1h - 1 TMS

1.B.75.1.5  DUF481 outer membrane protein of 240 aas, an N-terminal signal sequence and 12 putative β-TMSs.
  Example: OMP of Persephenella marina [Aquificae]
  Protein: C0QQX6 - Uncharacterized protein - Persephonella marina (strain DSM 14350 / EX-H1)

1.B.75.1.6  DUF481 outer membrane protein of 247 aas, an N-terminal signal sequence and 11 putative β-TMSs.
  Example: OMP of Hirschia baltica [Proteobacteria]
  Protein: C6XPW9 - Uncharacterized protein - Hirschia baltica (strain ATCC 49814 / DSM 5838 / IFAM 1418) - 1 TMS

1.B.75.1.7  Putative outer membrane protein of 330 aas and 12 putative beta strands.
  Example: Putative porin of Myxococcus xanthus [Proteobacteria]
  Protein: MXAN_RS29545 (Q1CZE8) - Putative uncharacterized protein - Myxococcus xanthus (strain DK 1622) - 1 TMS

1.B.75.2.1  DUF481 outer membrane protein of 276 aas, an N-terminal signal sequence and 12 putative β-TMSs.
  Example: OMP of Saprospira grandis [Bacteroidetes]
  Protein: H6L3E7 - Uncharacterized protein - Saprospira grandis (strain Lewin) - 1 TMS

1.B.75.2.2  DUF481 outer membrane protein of 259 aas, an N-terminal signal sequence and 11 putative β-TMSs.
  Example: OMP of Myxococcus fulvus [Proteobacteria]
  Protein: F8CR23 - Uncharacterized protein - Myxococcus fulvus (strain ATCC BAA-855 / HW-1) - 1 TMS

1.B.75.3.1  DUF481 outer membrane protein of 310 aas, an N-terminal signal sequence and 12 putative β-TMSs.
  Example: OMP of Synecococcus sp. [Cyanobacteria]
  Protein: Q7U678 - Conserved hypothetical - Synechococcus sp. (strain WH8102) - 1 TMS

1.B.75.3.2  Salt-induced DUF481 outer membrane protein of 296 aas with an N-terminal signal sequence and 12 putative β-TMSs.
  Example: OMP of Prochlorococcus marinus [Cyanobacteria]
  Protein: Q7VAD5 - Salt-induced outer membrane prototein-like protein - Prochlorococcus marinus (strain SARG / CCMP1375 / SS120) - 1 TMS